MNXR184778: alcohol-forming fatty acyl-CoA reductase (NADPH)

Reaction: 2 H(+) + (11Z)-octadecenoyl-CoA + 2 NADPH = (Z)-octadec-11-enol + 2 NADP(+) + CoA
Mass and charge balanced.
Compounds:
- H(+) (MNXM1; mnx:PROTON), H, charge 1, SMILES [H+]
- (11Z)-octadecenoyl-CoA (MNXM728520; chebi:75121), C39H64N7O17P3S, charge -4, SMILES CCCCCC/C=C\CCCCCCCCCC(=O)SCCNC(=O)CCNC(=O)[C@H](O)C(C)(C)COP(=O)([O-])OP(=O)([O-])OC[C@H]1O[C@@H](N2C=NC3=C2N=CN=C3N)[C@H](O)[C@@H]1OP(=O)([O-])[O-]
- NADPH (MNXM738702; chebi:57783), C21H26N7O17P3, charge -4, SMILES NC(=O)C1=CN([C@@H]2O[C@H](COP(=O)([O-])OP(=O)([O-])OC[C@H]3O[C@@H](N4C=NC5=C4N=CN=C5N)[C@H](OP(=O)([O-])[O-])[C@@H]3O)[C@@H](O)[C@H]2O)C=CC1
- (Z)-octadec-11-enol (MNXM31945; chebi:50405), C18H36O, charge 0, SMILES CCCCCC/C=C\CCCCCCCCCCO
- NADP(+) (MNXM5; chebi:58349), C21H25N7O17P3, charge -3, SMILES NC(=O)C1=CC=C[N+]([C@@H]2O[C@H](COP(=O)([O-])OP(=O)([O-])OC[C@H]3O[C@@H](N4C=NC5=C4N=CN=C5N)[C@H](OP(=O)([O-])[O-])[C@@H]3O)[C@@H](O)[C@H]2O)=C1
- CoA (MNXM727276; chebi:57287), C21H32N7O16P3S, charge -4, SMILES CC(C)(COP(=O)([O-])OP(=O)([O-])OC[C@H]1O[C@@H](N2C=NC3=C2N=CN=C3N)[C@H](O)[C@@H]1OP(=O)([O-])[O-])[C@@H](O)C(=O)NCCC(=O)NCCS
EC numbers: 1.2.1.84 (alcohol-forming fatty acyl-CoA reductase (NADPH))

The same reaction in each source database:
- MetaCyc RXN-19418: cis-vaccenoyl-CoA + 2 NADPH + 2 H+ => cis-vaccenyl alcohol + coenzyme A + 2 NADP+
- ModelSEED rxn42745: 2 NADPH + 2 H+ + (Z)-11-octadecenoic acyl-CoA = 2 NADP + CoA + (11Z)-octadec-11-en-1-ol
